MNXR135252: UDPgalactose:galactogen beta-1,6-D-galactosyltransferase

Reaction: UDP (MNXM1102128) + 1,6-beta-D-Galactosylgalactogen (MNXM165438) = UDP-alpha-D-galactose (MNXM1104754) + Galactogen (MNXM740874)
Not balanced or not checked.
Compounds:
- UDP (MNXM1102128; chebi:58223), C9H11N2O12P2, charge -3, SMILES O=C1C=CN([C@@H]2O[C@H](COP(=O)([O-])OP(=O)([O-])[O-])[C@@H](O)[C@H]2O)C(=O)N1
- 1,6-beta-D-Galactosylgalactogen (MNXM165438; seedM:cpd12451)
- UDP-alpha-D-galactose (MNXM1104754; chebi:66914), C15H22N2O17P2, charge -2, SMILES O=C1C=CN([C@@H]2O[C@H](COP(=O)([O-])OP(=O)([O-])O[C@H]3O[C@H](CO)[C@H](O)[C@H](O)[C@H]3O)[C@@H](O)[C@H]2O)C(=O)N1
- Galactogen (MNXM740874; seedM:cpd11936)
EC numbers: 2.4.1.205 (galactogen 6beta-galactosyltransferase)

The same reaction in each source database:
- ModelSEED rxn06452 (UDPgalactose:galactogen beta-1,6-D-galactosyltransferase; R03679; UDP-alpha-D-galactose:galactogen 6-beta-D-galactosyltransferase): UDP-galactose + Galactogen = UDP + 1,6-beta-D-Galactosylgalactogen
